Estradiol (part 18 of 36)
Homo sapiens, Comparative Toxicogenomics Database, MeSH D004958

- [Estradiol co-treated with TGFB1 protein] results in increased expression of GRK5 mRNA (PMID 30165855)
- [Estradiol co-treated with TGFB1 protein] results in decreased expression of GRTP1 mRNA (PMID 30165855)
- [Estradiol co-treated with TGFB1 protein] results in decreased expression of GSAP mRNA (PMID 30165855)
- [Estradiol co-treated with TGFB1 protein] results in decreased expression of GSDMA mRNA (PMID 30165855)
- [Estradiol co-treated with TGFB1 protein] results in decreased expression of GSDMC mRNA (PMID 30165855)
- [Estradiol co-treated with Progesterone] results in decreased expression of GSDME mRNA (PMID 20660070)
- [Estradiol co-treated with TGFB1 protein] results in decreased expression of GSE1 mRNA (PMID 30165855)
- Wortmannin inhibits the reaction [Estradiol results in increased phosphorylation of GSK3B protein] (PMID 16076840)
- [Estradiol co-treated with TGFB1 protein] results in decreased expression of GSR mRNA (PMID 30165855)
- [Estradiol co-treated with TGFB1 protein] results in decreased expression of GSTA4 mRNA (PMID 30165855)
- Estradiol analog inhibits the reaction [GSTP1 protein results in increased metabolism of 1-chloro-2,4-dinitrobenzene-glutathione conjugate] (PMID 23769903)
- Estradiol inhibits the reaction [GSTP1 protein results in increased metabolism of 1-chloro-2,4-dinitrobenzene-glutathione conjugate] (PMID 23769903)
- [Progesterone co-treated with Estradiol] results in decreased expression of GSTT1 mRNA (PMID 17404688)
- [Estradiol co-treated with TGFB1 protein] results in decreased expression of GUCY1A1 mRNA (PMID 30165855)
- [Estradiol co-treated with TGFB1 protein] results in decreased expression of GUCY1B1 mRNA (PMID 30165855)
- [Estradiol co-treated with TGFB1 protein] results in decreased expression of GYG2 mRNA (PMID 30165855)
- [Estradiol co-treated with Norethindrone Acetate] results in increased expression of H1-2 mRNA (PMID 22217510)
- [Progesterone co-treated with Estradiol] results in increased expression of H1-2 mRNA (PMID 17404688)
- Raloxifene Hydrochloride inhibits the reaction [Estradiol results in increased expression of H19 mRNA] (PMID 21185374)
- [Estradiol co-treated with TGFB1 protein] results in decreased expression of H2AC25 mRNA (PMID 30165855)
- Estradiol promotes the reaction [PCB 180 metabolite results in increased phosphorylation of H2AX protein] (PMID 26148434)
- Fulvestrant inhibits the reaction [Estradiol results in increased expression of H2AX protein modified form] (PMID 31939680)
- [Progesterone co-treated with Estradiol] results in decreased expression of H2AZ2 mRNA (PMID 17404688)
- [Progesterone co-treated with Estradiol] results in increased expression of H2BC10 mRNA (PMID 17404688)
- [Progesterone co-treated with Estradiol] results in increased expression of H2BC12L mRNA (PMID 17404688)
- [Progesterone co-treated with Estradiol] results in increased expression of H2BC5 mRNA (PMID 17404688)
- [Progesterone co-treated with Estradiol] results in increased expression of H2BC9 mRNA (PMID 17404688)
- [Estradiol co-treated with Progesterone] results in decreased expression of H2BW2 mRNA (PMID 20660070)
- 3,3'-diindolylmethane promotes the reaction [Estradiol results in increased expression of H3-3A mRNA] (PMID 11179685)
- Tetrachlorodibenzodioxin inhibits the reaction [Estradiol results in increased expression of H3-3A mRNA] (PMID 11179685)
- Tetrachlorodibenzodioxin inhibits the reaction [Estradiol results in increased acetylation of H4C16 promoter] (PMID 16489025)
- [Estradiol co-treated with Norethindrone Acetate] results in increased expression of H4C8 mRNA (PMID 22217510)
- [Progesterone co-treated with Estradiol] results in decreased expression of HABP2 mRNA (PMID 17404688)
- [Estradiol co-treated with Progesterone] results in increased expression of HACD1 mRNA (PMID 20660070)
- [Estradiol co-treated with Progesterone] results in increased expression of HACD4 mRNA (PMID 20660070)
- [Estradiol co-treated with Progesterone] results in increased expression of HADH mRNA (PMID 20660070)
- HADH protein results in increased oxidation of Estradiol (PMID 10600649)
- [Estradiol co-treated with TGFB1 protein] results in decreased expression of HADHB mRNA (PMID 30165855)
- Tamoxifen inhibits the reaction [Estradiol results in decreased expression of HAMP mRNA] (PMID 25686467)
- [Progesterone co-treated with Estradiol] results in increased expression of HAND2 mRNA (PMID 17404688)
- [Estradiol co-treated with Progesterone] results in increased expression of HAND2-AS1 mRNA (PMID 20660070)
- [Estradiol co-treated with TGFB1 protein] results in decreased expression of HAP1 mRNA (PMID 30165855)
- [Estradiol co-treated with TGFB1 protein] results in increased expression of HAPLN3 mRNA (PMID 30165855)
- [Progesterone co-treated with Estradiol] results in decreased expression of HAS1 mRNA (PMID 20226447)
- [Estradiol co-treated with Progesterone] results in decreased expression of HAS3 mRNA (PMID 20660070)
- [Estradiol co-treated with TGFB1 protein] results in decreased expression of HAS3 mRNA (PMID 30165855)
- Estradiol inhibits the reaction [sodium arsenite results in increased expression of HAT1 mRNA] (PMID 22952798)
- sodium arsenite inhibits the reaction [Estradiol results in increased expression of HAT1 mRNA] (PMID 22952798)
- [Estradiol co-treated with Norethindrone Acetate] results in increased expression of HAUS4 mRNA (PMID 22217510)
- [Progesterone co-treated with Estradiol] results in increased expression of HBA1 mRNA (PMID 17404688)
- [Progesterone co-treated with Estradiol] results in increased expression of HBA2 mRNA (PMID 17404688)
- [Progesterone co-treated with Estradiol] results in increased expression of HBB mRNA (PMID 17404688)
- [Progesterone co-treated with Estradiol] results in increased expression of HBD mRNA (PMID 17404688)
- [Estradiol results in increased abundance of Cadmium] which results in increased expression of HBEGF protein (PMID 31468104)
- [Progesterone co-treated with Estradiol] results in increased expression of HBG1 mRNA (PMID 17404688)
- [Estradiol co-treated with Norethindrone Acetate] results in increased expression of HBG2 mRNA (PMID 22217510)
- [Progesterone co-treated with Estradiol] results in increased expression of HBG2 mRNA (PMID 17404688)
- [Estradiol co-treated with TGFB1 protein] results in decreased expression of HCAR2 mRNA (PMID 30165855)
- [Estradiol co-treated with Tetrachlorodibenzodioxin] results in increased expression of HCAR3 mRNA (PMID 19619570)
- [Estradiol co-treated with TGFB1 protein] results in decreased expression of HCAR3 mRNA (PMID 30165855)
- [Progesterone co-treated with Estradiol] results in increased expression of HCAR3 mRNA (PMID 17404688)
- [Estradiol co-treated with Norethindrone Acetate] results in increased expression of HCG27 mRNA (PMID 22217510)
- [Estradiol co-treated with TGFB1 protein] results in increased expression of HCN2 mRNA (PMID 30165855)
- Estradiol inhibits the reaction [sodium arsenite results in increased expression of HDAC1 mRNA] (PMID 22952798)
- sodium arsenite inhibits the reaction [Estradiol results in increased expression of HDAC1 mRNA] (PMID 22952798)
- sulforaphane inhibits the reaction [Estradiol results in increased expression of HDAC1 mRNA] (PMID 30684530)
- Estradiol inhibits the reaction [sodium arsenite results in increased expression of HDAC2 mRNA] (PMID 22952798)
- Estradiol inhibits the reaction [sodium arsenite results in increased expression of HDAC3 mRNA] (PMID 22952798)
- sulforaphane inhibits the reaction [Estradiol results in increased expression of HDAC6 mRNA] (PMID 30684530)
- sodium arsenite promotes the reaction [Estradiol results in decreased expression of HDAC7 mRNA] (PMID 22952798)
- [Estradiol co-treated with TGFB1 protein] results in increased expression of HDAC9 mRNA (PMID 30165855)
- [Estradiol co-treated with TGFB1 protein] results in decreased expression of HDDC3 mRNA (PMID 30165855)
- [Estradiol co-treated with Tetrachlorodibenzodioxin] results in increased expression of HEBP1 mRNA (PMID 19619570)
- [Estradiol co-treated with TGFB1 protein] results in increased expression of HECTD2 mRNA (PMID 30165855)
- [Estradiol co-treated with TGFB1 protein] results in increased expression of HECW1 mRNA (PMID 30165855)
- [Estradiol co-treated with TGFB1 protein] results in increased expression of HECW2 mRNA (PMID 30165855)
- [Estradiol co-treated with Progesterone] results in decreased expression of HEG1 mRNA (PMID 20660070)
- [Estradiol co-treated with Tetrachlorodibenzodioxin] results in decreased expression of HEG1 mRNA (PMID 19619570)
- [Estradiol co-treated with Tetrachlorodibenzodioxin] results in decreased expression of HERC5 mRNA (PMID 19619570)
- [Estradiol co-treated with Tetrachlorodibenzodioxin] results in increased expression of HERC6 mRNA (PMID 19619570)
- [Estradiol co-treated with TGFB1 protein] results in increased expression of HERPUD1 mRNA (PMID 30165855)
- [Estradiol co-treated with Progesterone] results in decreased expression of HES1 mRNA (PMID 20660070)
- [Estradiol co-treated with TGFB1 protein] results in decreased expression of HES2 mRNA (PMID 30165855)
- [Estradiol co-treated with TGFB1 protein] results in decreased expression of HES4 mRNA (PMID 30165855)
- [Estradiol co-treated with Tetrachlorodibenzodioxin] results in increased expression of HEY1 mRNA (PMID 19619570)
- Raloxifene Hydrochloride inhibits the reaction [Estradiol results in increased expression of HEY2 mRNA] (PMID 21185374)
- [Estradiol co-treated with Progesterone] results in increased expression of HGD mRNA (PMID 20660070)
- [Estradiol co-treated with Progesterone] results in decreased expression of HGF mRNA (PMID 20660070)
- [Progesterone co-treated with Estradiol] results in decreased expression of HGF mRNA (PMID 17404688)
- [Estradiol co-treated with TGFB1 protein] results in increased expression of HHIP mRNA (PMID 30165855)
- [Estradiol co-treated with Tetrachlorodibenzodioxin] results in decreased expression of HHIPL2 mRNA (PMID 19619570)
- [Estradiol co-treated with Progesterone] results in increased expression of HIBCH mRNA (PMID 20660070)
- [Estradiol co-treated with TGFB1 protein] results in increased expression of HIC1 mRNA (PMID 30165855)
- [Estradiol co-treated with TGFB1 protein] results in decreased expression of HID1 mRNA (PMID 30165855)
- [Estradiol co-treated with TGFB1 protein] results in decreased expression of HIF3A mRNA (PMID 30165855)
- [Estradiol co-treated with TGFB1 protein] results in decreased expression of HINT3 mRNA (PMID 30165855)
- [Estradiol co-treated with Progesterone] results in decreased expression of HIPK2 mRNA (PMID 20660070)
- [Estradiol co-treated with TGFB1 protein] results in decreased expression of HK2 mRNA (PMID 30165855)
- [Estradiol co-treated with Tetrachlorodibenzodioxin] results in decreased expression of HLA-A mRNA (PMID 19619570)
- [Estradiol co-treated with Tetrachlorodibenzodioxin] results in decreased expression of HLA-B mRNA (PMID 19619570)
- [Estradiol co-treated with Tetrachlorodibenzodioxin] results in decreased expression of HLA-C mRNA (PMID 19619570)
- [Estradiol co-treated with TGFB1 protein] results in increased expression of HLA-DPB1 mRNA (PMID 30165855)
- [Estradiol co-treated with Progesterone] results in decreased expression of HLA-DRA mRNA (PMID 20660070)
- [Estradiol co-treated with Progesterone] results in decreased expression of HLA-DRB1 mRNA (PMID 20660070)
- [Progesterone co-treated with Estradiol] results in decreased expression of HLA-DRB3 mRNA (PMID 17404688)
- [Estradiol co-treated with Tetrachlorodibenzodioxin] results in decreased expression of HLA-F mRNA (PMID 19619570)
- [Estradiol co-treated with Tetrachlorodibenzodioxin] results in increased expression of HLA-G mRNA (PMID 19619570)
- [Estradiol co-treated with TGFB1 protein] results in increased expression of HLX mRNA (PMID 30165855)
- [Estradiol co-treated with TGFB1 protein] results in increased expression of HMCN1 mRNA (PMID 30165855)
- [Raloxifene Hydrochloride co-treated with Estradiol] results in increased expression of HMCN1 mRNA (PMID 21185374)
- 4-(2-aminoethyl)benzenesulfonylfluoride inhibits the reaction [[Estradiol co-treated with Progesterone] results in decreased expression of HMGA1 mRNA] (PMID 20660070)
- [Estradiol co-treated with Progesterone] results in decreased expression of HMGA1 mRNA (PMID 20660070)
- N-(2(R)-2-(hydroxamidocarbonylmethyl)-4-methylpentanoyl)-L-tryptophan methylamide inhibits the reaction [[Estradiol co-treated with Progesterone] results in decreased expression of HMGA1 mRNA] (PMID 20660070)
- pepstatin inhibits the reaction [[Estradiol co-treated with Progesterone] results in decreased expression of HMGA1 mRNA] (PMID 20660070)
- [Estradiol co-treated with TGFB1 protein] results in increased expression of HMGA2 mRNA (PMID 30165855)
- [Estradiol co-treated with TGFB1 protein] results in increased expression of HMGB3 mRNA (PMID 30165855)
- [Estradiol co-treated with TGFB1 protein] results in increased expression of HMOX1 mRNA (PMID 30165855)
- Estradiol inhibits the reaction [sulforaphane results in increased expression of HMOX1 mRNA] (PMID 23583297)
- [Progesterone co-treated with Estradiol] results in decreased expression of HMOX1 mRNA (PMID 17404688)
- [Estradiol co-treated with TGFB1 protein] results in decreased expression of HMSD mRNA (PMID 30165855)
- Estradiol inhibits the reaction [6-(4-chlorophenyl)imidazo(2,1-b)(1,3)thiazole-5-carbaldehyde O-(3,4-dichlorobenzyl)oxime inhibits the reaction [HNF4A protein binds to PCK1 promoter]] (PMID 21768169)
- Fulvestrant inhibits the reaction [Estradiol results in decreased expression of HNF4A mRNA] (PMID 23184660)
- Progesterone promotes the reaction [Estradiol inhibits the reaction [6-(4-chlorophenyl)imidazo(2,1-b)(1,3)thiazole-5-carbaldehyde O-(3,4-dichlorobenzyl)oxime inhibits the reaction [HNF4A protein binds to PCK1 promoter]]] (PMID 21768169)
- [Estradiol co-treated with Tetrachlorodibenzodioxin] results in decreased expression of HNMT mRNA (PMID 19619570)
- [Estradiol co-treated with TGFB1 protein] results in decreased expression of HOGA1 mRNA (PMID 30165855)
- [Estradiol co-treated with Progesterone] results in decreased expression of HOMER3 mRNA (PMID 20660070)
- [Estradiol co-treated with TGFB1 protein] results in increased expression of HOMER3 mRNA (PMID 30165855)
- [Estradiol co-treated with TGFB1 protein] results in decreased expression of HOOK1 mRNA (PMID 30165855)
- [Estradiol co-treated with Tetrachlorodibenzodioxin] results in increased expression of HOPX mRNA (PMID 19619570)
- Azacitidine inhibits the reaction [[Estradiol co-treated with Bucladesine co-treated with Medroxyprogesterone Acetate] results in decreased expression of HOXA1 mRNA] (PMID 20823114)
- [Estradiol co-treated with Bucladesine co-treated with Medroxyprogesterone Acetate] results in decreased expression of HOXA1 mRNA (PMID 20823114)
- Estradiol promotes the reaction [NCOA1 protein binds to HOXA10 promoter] (PMID 15236964)
- [Progesterone co-treated with Estradiol] results in decreased expression of HOXA11 mRNA (PMID 17404688)
- [Estradiol co-treated with TGFB1 protein] results in increased expression of HOXB2 mRNA (PMID 30165855)
- [Estradiol co-treated with TGFB1 protein] results in increased expression of HOXB3 mRNA (PMID 30165855)
- [Estradiol co-treated with TGFB1 protein] results in increased expression of HOXB4 mRNA (PMID 30165855)
- [Estradiol co-treated with TGFB1 protein] results in increased expression of HOXB6 mRNA (PMID 30165855)
- [Estradiol co-treated with TGFB1 protein] results in increased expression of HOXB7 mRNA (PMID 30165855)
- Estradiol inhibits the reaction [NCOR1 protein binds to HOXB9 promoter] (PMID 27182052)
- Estradiol promotes the reaction [KMT2C protein binds to HOXB9 promoter] (PMID 27182052)
- Estradiol promotes the reaction [POLR2A protein binds to HOXB9 promoter] (PMID 27182052)
- Estradiol inhibits the reaction [NCOR1 protein binds to HOXC6 promoter] (PMID 25725483)
- Estradiol promotes the reaction [KMT2C protein binds to HOXC6 promoter] (PMID 25725483)
- Estradiol promotes the reaction [POLR2A protein binds to HOXC6 promoter] (PMID 25725483)
- [Estradiol co-treated with Progesterone] results in increased expression of HP mRNA (PMID 20660070)
- [Estradiol co-treated with TGFB1 protein] results in decreased expression of HPCAL1 mRNA (PMID 30165855)
- [Estradiol co-treated with TGFB1 protein] results in increased expression of HPCAL4 mRNA (PMID 30165855)
- [Estradiol co-treated with Tetrachlorodibenzodioxin] results in decreased expression of HPGD mRNA (PMID 19619570)
- [Estradiol co-treated with TGFB1 protein] results in decreased expression of HPGD mRNA (PMID 30165855)
- Raloxifene Hydrochloride inhibits the reaction [Estradiol results in increased expression of HPGD mRNA] (PMID 21185374)
- [Estradiol co-treated with TGFB1 protein] results in decreased expression of HPSE mRNA (PMID 30165855)
- dibenzoylmethane inhibits the reaction [Estradiol results in increased expression of HRAS mRNA] (PMID 16051634)
- Estradiol affects the reaction [HRAS protein results in increased susceptibility to 9,10-Dimethyl-1,2-benzanthracene] (PMID 12117780)
- [Estradiol co-treated with TGFB1 protein] results in increased expression of HRH1 mRNA (PMID 30165855)
- [Estradiol co-treated with TGFB1 protein] results in decreased expression of HS3ST1 mRNA (PMID 30165855)
- [Estradiol co-treated with TGFB1 protein] results in increased expression of HS3ST2 mRNA (PMID 30165855)
- [Estradiol co-treated with Progesterone] results in increased expression of HS3ST3B1 mRNA (PMID 20660070)
- [Estradiol co-treated with TGFB1 protein] results in decreased expression of HS3ST6 mRNA (PMID 30165855)
- [Estradiol co-treated with Progesterone] results in decreased expression of HS6ST2 mRNA (PMID 20660070)
- [Estradiol co-treated with TGFB1 protein] results in decreased expression of HS6ST2 mRNA (PMID 30165855)
- [Estradiol co-treated with TGFB1 protein] results in decreased expression of HSBP1L1 mRNA (PMID 30165855)
- [Estradiol co-treated with NAD] binds to HSD11B1 protein (PMID 25526675)
- [Progesterone co-treated with 8-Bromo Cyclic Adenosine Monophosphate co-treated with Estradiol] results in increased expression of HSD11B1 protein (PMID 23275455)
- [Estradiol co-treated with Progesterone] results in increased expression of HSD11B2 mRNA (PMID 20660070)
- [Estradiol co-treated with TGFB1 protein] results in decreased expression of HSD11B2 mRNA (PMID 30165855)
- HSD17B1 protein affects the metabolism of Estradiol (PMID 16054388)
- HSD17B1 protein results in increased chemical synthesis of Estradiol (PMID 16054388)
- [Raloxifene Hydrochloride co-treated with Estradiol] results in increased expression of HSD17B11 mRNA (PMID 21185374)
- HSD17B12 protein results in increased chemical synthesis of Estradiol (PMID 16166196)
- 6-(4-hydroxy-3-(trifluoromethyl)phenyl)-1-naphthol inhibits the reaction [Estradiol binds to HSD17B2 protein] (PMID 21972996)
- [Estradiol co-treated with Progesterone] results in increased expression of HSD17B2 mRNA (PMID 20660070)
- HSD17B2 protein affects the metabolism of Estradiol (PMID 16054388)
- HSD17B2 protein results in increased chemical synthesis of Estradiol (PMID 16054388)
- [Progesterone co-treated with Estradiol] results in increased expression of HSD17B2 mRNA (PMID 17404688)
- [Estradiol co-treated with TGFB1 protein] results in decreased expression of HSD17B3 mRNA (PMID 30165855)
- HSD17B4 protein affects the metabolism of Estradiol (PMID 16054388)
- HSD17B4 protein results in increased chemical synthesis of Estradiol (PMID 16054388)
- [Estradiol co-treated with TGFB1 protein] results in increased expression of HSD17B6 mRNA (PMID 30165855)
- HSD17B7 protein affects the metabolism of Estradiol (PMID 16054388)
- HSD17B7 protein results in increased chemical synthesis of Estradiol (PMID 16054388)
- [Estradiol co-treated with TGFB1 protein] results in decreased expression of HSD17B8 mRNA (PMID 30165855)
- [Estradiol co-treated with TGFB1 protein] results in decreased expression of HSD3B7 mRNA (PMID 30165855)
- [Estradiol co-treated with NADP] binds to HSDL2 protein (PMID 25526675)
- Estradiol promotes the reaction [HSF protein binds to HSPB8 promoter] (PMID 31614463)
- Estradiol promotes the reaction [HSF protein binds to HSPH1 promoter] (PMID 31614463)
- Estradiol promotes the reaction [HSF protein binds to LHX4 promoter] (PMID 31614463)
- Estradiol promotes the reaction [HSF protein binds to PRKCE promoter] (PMID 31614463)
- Estradiol promotes the reaction [HSF protein binds to WWC1 promoter] (PMID 31614463)
- afimoxifene inhibits the reaction [Estradiol results in increased phosphorylation of HSF1 protein] (PMID 31614463)
- Fulvestrant inhibits the reaction [Estradiol results in increased phosphorylation of HSF1 protein] (PMID 31614463)
- U 0126 inhibits the reaction [Estradiol results in increased phosphorylation of HSF1 protein] (PMID 31614463)
- HSF2 protein affects the reaction [Estradiol results in increased expression of KLRC3 mRNA] (PMID 17395694)
- [Estradiol co-treated with TGFB1 protein] results in increased expression of HSF2BP mRNA (PMID 30165855)
- [Estradiol co-treated with TGFB1 protein] results in decreased expression of HSH2D mRNA (PMID 30165855)
- Fulvestrant inhibits the reaction [Estradiol results in decreased expression of HSP90AA1 mRNA] (PMID 31646340)
- [Estradiol co-treated with TGFB1 protein] results in increased expression of HSP90B1 mRNA (PMID 30165855)
- [Estradiol co-treated with TGFB1 protein] results in increased expression of HSPA12A mRNA (PMID 30165855)
- [Estradiol co-treated with TGFB1 protein] results in decreased expression of HSPA4L mRNA (PMID 30165855)
- [Estradiol co-treated with TGFB1 protein] results in increased expression of HSPA5 mRNA (PMID 30165855)
- IGF1R mutant form inhibits the reaction [Estradiol results in decreased expression of HSPA5 mRNA] (PMID 23094148)
- [Progesterone co-treated with Estradiol] results in increased expression of HSPA6 mRNA (PMID 17404688)
- 3,3'-diindolylmethane inhibits the reaction [Estradiol results in increased expression of HSPB1 mRNA] (PMID 11179685)
- Fulvestrant inhibits the reaction [Estradiol results in increased expression of HSPB1 mRNA] (PMID 11174852)
- Tetrachlorodibenzodioxin inhibits the reaction [Estradiol results in increased expression of HSPB1 mRNA] (PMID 11174852, 11179685)
- [Estradiol co-treated with Progesterone] results in increased expression of HSPB8 mRNA (PMID 20660070)
- [Estradiol co-treated with Tetrachlorodibenzodioxin] results in decreased expression of HSPB8 mRNA (PMID 19619570)
- Estradiol promotes the reaction [NRIP1 protein binds to HSPB8 promoter] (PMID 22071320)
- [Estradiol promotes the reaction [NRIP1 protein binds to HSPB8 promoter]] which results in decreased expression of HSPB8 mRNA (PMID 22071320, 22071320)
- Raloxifene Hydrochloride inhibits the reaction [Estradiol results in increased expression of HSPB8 mRNA] (PMID 21185374)
- [Estradiol co-treated with Bucladesine co-treated with Medroxyprogesterone Acetate] results in increased expression of HTR1A mRNA (PMID 20823114)
- Estradiol promotes the reaction [PARP1 protein binds to HTR1A promoter mutant form] (PMID 21990073)
- [Estradiol promotes the reaction [PARP1 protein binds to HTR1A promoter mutant form]] which results in decreased expression of HTR1A mRNA (PMID 21990073, 21990073)
- [Estradiol co-treated with TGFB1 protein] results in increased expression of HTR7 mRNA (PMID 30165855)
- [Estradiol co-treated with TGFB1 protein] results in increased expression of HTRA3 mRNA (PMID 30165855)
- [Estradiol co-treated with TGFB1 protein] results in increased expression of HYI mRNA (PMID 30165855)
- [Estradiol co-treated with Progesterone] results in decreased expression of ICAM1 protein (PMID 21242819)
- MPO gene polymorphism affects the reaction [[Estradiol co-treated with Progesterone] results in decreased expression of ICAM1 protein] (PMID 21242819)
- [Progesterone co-treated with Estradiol] results in increased expression of ICAM1 mRNA (PMID 20226447)
- [Estradiol co-treated with Tetrachlorodibenzodioxin] results in decreased expression of ID1 mRNA (PMID 19619570)
- [Estradiol co-treated with TGFB1 protein] results in decreased expression of ID1 mRNA (PMID 30165855)
- [Estradiol co-treated with Progesterone] results in decreased expression of ID2 mRNA (PMID 20660070)
- [Estradiol co-treated with TGFB1 protein] results in decreased expression of ID2 mRNA (PMID 30165855)
- [Estradiol co-treated with TGFB1 protein] results in decreased expression of ID3 mRNA (PMID 30165855)
- [Estradiol co-treated with Progesterone] results in decreased expression of ID4 mRNA (PMID 20660070)
- [Estradiol co-treated with Progesterone] results in increased expression of IDH1 mRNA (PMID 20660070)
- [Estradiol co-treated with TGFB1 protein] results in decreased expression of IDNK mRNA (PMID 30165855)
- [Estradiol co-treated with Progesterone] results in decreased expression of IER3 mRNA (PMID 20660070)
- [Estradiol co-treated with TGFB1 protein] results in increased expression of IER3 mRNA (PMID 30165855)
- Estradiol inhibits the reaction [afimoxifene results in increased expression of IER3 mRNA] (PMID 16849584)
- [Estradiol co-treated with TGFB1 protein] results in increased expression of IER5L mRNA (PMID 30165855)
- [Estradiol co-treated with TGFB1 protein] results in increased expression of IFFO2 mRNA (PMID 30165855)
- [Estradiol co-treated with Tetrachlorodibenzodioxin] results in increased expression of IFI27 mRNA (PMID 19619570)
- [Estradiol co-treated with TGFB1 protein] results in decreased expression of IFI30 mRNA (PMID 30165855)
- [Estradiol co-treated with TGFB1 protein] results in decreased expression of IFI35 mRNA (PMID 30165855)
- [Estradiol co-treated with Tetrachlorodibenzodioxin] results in increased expression of IFI44 mRNA (PMID 19619570)
- [Estradiol co-treated with Tetrachlorodibenzodioxin] results in increased expression of IFI44L mRNA (PMID 19619570)
- [Estradiol co-treated with TGFB1 protein] results in decreased expression of IFI44L mRNA (PMID 30165855)
- [Progesterone co-treated with Estradiol] results in increased expression of IFI44L mRNA (PMID 17404688)
- [Estradiol co-treated with Tetrachlorodibenzodioxin] results in decreased expression of IFI6 mRNA (PMID 19619570)
- [Estradiol co-treated with Tetrachlorodibenzodioxin] results in increased expression of IFIH1 mRNA (PMID 19619570)
- [Estradiol co-treated with TGFB1 protein] results in decreased expression of IFIH1 mRNA (PMID 30165855)
- [Estradiol co-treated with Tetrachlorodibenzodioxin] results in increased expression of IFIT1 mRNA (PMID 19619570)
- [Estradiol co-treated with TGFB1 protein] results in decreased expression of IFIT1 mRNA (PMID 30165855)
- [Estradiol co-treated with TGFB1 protein] results in decreased expression of IFIT2 mRNA (PMID 30165855)
- [Estradiol co-treated with Tetrachlorodibenzodioxin] results in decreased expression of IFIT3 mRNA (PMID 19619570)
- [Estradiol co-treated with TGFB1 protein] results in decreased expression of IFIT3 mRNA (PMID 30165855)
- [Estradiol co-treated with Tetrachlorodibenzodioxin] results in increased expression of IFIT5 mRNA (PMID 19619570)
- [Estradiol co-treated with Tetrachlorodibenzodioxin] results in decreased expression of IFITM1 mRNA (PMID 19619570)
- [Estradiol co-treated with TGFB1 protein] results in decreased expression of IFITM1 mRNA (PMID 30165855)
- [Estradiol co-treated with TGFB1 protein] results in decreased expression of IFITM2 mRNA (PMID 30165855)
- [Estradiol co-treated with TGFB1 protein] results in decreased expression of IFITM3 mRNA (PMID 30165855)
- [Estradiol co-treated with TGFB1 protein] results in increased expression of IFNE mRNA (PMID 30165855)
- [Progesterone co-treated with Estradiol] inhibits the reaction [Vaccines, Virus-Like Particle results in increased expression of IFNG protein] (PMID 20130130)
- [Estradiol co-treated with Bucladesine co-treated with Medroxyprogesterone Acetate] results in increased expression of IFRD2 mRNA (PMID 20823114)
- 1,2-Dihydroxybenzene-3,5-Disulfonic Acid Disodium Salt inhibits the reaction [[IGF1 protein co-treated with Estradiol] results in increased expression of JUN protein] (PMID 17458902)
- 1,2-Dihydroxybenzene-3,5-Disulfonic Acid Disodium Salt inhibits the reaction [[IGF1 protein co-treated with Estradiol] results in increased phosphorylation of IRS1 protein] (PMID 17458902)
- 1,2-Dihydroxybenzene-3,5-Disulfonic Acid Disodium Salt inhibits the reaction [[IGF1 protein co-treated with Estradiol] results in increased phosphorylation of MAPK1 protein] (PMID 17458902)
- 1,2-Dihydroxybenzene-3,5-Disulfonic Acid Disodium Salt inhibits the reaction [[IGF1 protein co-treated with Estradiol] results in increased phosphorylation of MAPK3 protein] (PMID 17458902)
- 1,3-bis(4-hydroxyphenyl)-4-methyl-5-(4-(2-piperidinylethoxy)phenol)-1H-pyrazole inhibits the reaction [Estradiol results in increased expression of IGF1 mRNA] (PMID 31923581)
- 2-(2-amino-3-methoxyphenyl)-4H-1-benzopyran-4-one inhibits the reaction [[IGF1 protein co-treated with Estradiol] results in increased phosphorylation of MAPK1 protein] (PMID 17458902)
- 2-(2-amino-3-methoxyphenyl)-4H-1-benzopyran-4-one inhibits the reaction [[IGF1 protein co-treated with Estradiol] results in increased phosphorylation of MAPK3 protein] (PMID 17458902)
- 3-hydroxyflavone inhibits the reaction [[IGF1 protein co-treated with Estradiol] results in increased expression of JUN protein] (PMID 17458902)
